Pathway: ubiquinone biosynthesis
Organism: Coprinopsis cinerea (strain Okayama-7 / 130 / ATCC MYA-4618 / FGSC 9003) (Inky cap fungus) (Hormographiella aspergillata)

Class: Cofactor biosynthesis

Member: Ubiquinone biosynthesis protein COQ4, mitochondrial, gene COQ4, UniProt A8P488, EC 4.1.1.130
  a 4-hydroxy-3-methoxy-5-(all-trans-polyprenyl)benzoate + H(+) = a 2-methoxy-6-(all-trans-polyprenyl)phenol + CO2 [RHEA:81179]
  Cofactors: Zn(2+)
  Location: Mitochondrion inner membrane; Peripheral membrane protein; Matrix side
  Function: Lyase that catalyzes the C1-decarboxylation of 4-hydroxy-3-methoxy-5-(all-trans-polyprenyl)benzoic acid into 2-methoxy-6-(all-trans-polyprenyl)phenol during ubiquinone biosynthesis.
  Evidence for the pathway: by sequence model
